Reaction: 5-(methylsulfanyl)pentyl-desulfoglucosinolate (MNXM10336) + 3'-phosphoadenylyl sulfate (MNXM1104555) = adenosine 3',5'-bisphosphate (MNXM1103458) + glucoberteroin(1-) (MNXM1371026) + H(+) (MNXM1)
Mass and charge balanced.
Compounds:
- 5-(methylsulfanyl)pentyl-desulfoglucosinolate (MNXM10336; metacycM:CPDQT-285), C13H25NO6S2, charge 0, SMILES CSCCCCC/C(=N/O)S[C@@H]1O[C@H](CO)[C@@H](O)[C@H](O)[C@H]1O
- 3'-phosphoadenylyl sulfate (MNXM1104555; chebi:58339), C10H11N5O13P2S, charge -4, SMILES NC1=NC=NC2=C1N=CN2[C@@H]1O[C@H](COP(=O)([O-])OS(=O)(=O)[O-])[C@@H](OP(=O)([O-])[O-])[C@H]1O
- adenosine 3',5'-bisphosphate (MNXM1103458; chebi:58343), C10H11N5O10P2, charge -4, SMILES NC1=NC=NC2=C1N=CN2[C@@H]1O[C@H](COP(=O)([O-])[O-])[C@@H](OP(=O)([O-])[O-])[C@H]1O
- glucoberteroin(1-) (MNXM1371026; chebi:5396), C13H24NO9S3, charge -1, SMILES CSCCCCC/C(=N/OS(=O)(=O)[O-])S[C@@H]1O[C@H](CO)[C@@H](O)[C@H](O)[C@H]1O
- H(+) (MNXM1; mnx:PROTON), H, charge 1, SMILES [H+]

The same reaction in each source database:
- MetaCyc: 3'-phosphoadenylyl-sulfate + 5-(methylsulfanyl)pentyl-desulfoglucosinolate => adenosine 3',5'-bisphosphate + H+ + glucoberteroin
- ModelSEED: 3-phosphoadenylylsulfate + 5-methylthiopentyldesulfoglucosinolate = Adenosine 3-5-bisphosphate + H+ + Glucoberteroin

Names: RXNQT-4330.c; aliphatic desulfoglucosinolate sulfotransferase
EC numbers: 2.8.2.-; 2.8.2.38 (aliphatic desulfoglucosinolate sulfotransferase)
Source identifiers: MetaCyc RXNQT-4330, ModelSEED rxn27056
MetaNetX MNXR123841
